Organism: Homo sapiens
Source: CORUM
Purification: affinity chromatography technology
Reference: PMID 7533895

Subunits (2):
- CDK7 (cyclin dependent kinase 7): Cyclin-dependent kinase 7
- CCNH (cyclin H): Cyclin-H

Complex: CAK core complex (Cdk-activating kinase core complex)
CAK complex phosphorylates the carboxy-terminal domain of the largest subunit of RNA polymerase II.
Functions: nucleus; cell cycle; RNA polymerase II CTD heptapeptide repeat kinase activity; mRNA transcription; protein modification process; regulation of DNA-binding transcription factor activity
